# disintegrin and metalloproteinase domain-containing protein 10
KEGG ortholog K06704
Symbol: ADAM10, CD156c
EC: 3.4.24.81

[Pathways]
- Efferocytosis (map04148)
- Axon regeneration (map04361)
- Cadherin signaling (map04519)
- Alzheimer disease (map05010)
- Epithelial cell signaling in Helicobacter pylori infection (map05120)

[Diseases]
- Alzheimer disease (H00056)
- Reticulate acropigmentation of Kitamura (H02665)

[Functional classification]
- KEGG Orthology (KO) > Brite Hierarchies > Protein families: metabolism > Peptidases and inhibitors
- KEGG Orthology (KO) > Brite Hierarchies > Protein families: signaling and cellular processes > CD molecules
- Enzymes > 3. Hydrolases > 3.4  Acting on peptide bonds (peptidases) > 3.4.24  Metalloendopeptidases > 3.4.24.81  ADAM10 endopeptidase
- Peptidases and inhibitors > Metallo peptidases > Family M12: astacin/adamalysin family
- CD molecules > Proteins

[Genes in model organisms]
- Homo sapiens (human): ADAM10
- Mus musculus (house mouse): Adam10
- Drosophila melanogaster (fruit fly): Kul, kuz
- Caenorhabditis elegans (nematode): sup-17
- Rattus norvegicus (rat): Adam10
- Danio rerio (zebrafish): adam10b, si:ch1073-396h14.1, adam10a

[References]
- Rosendahl MS et al. Identification and characterization of a pro-tumor necrosis factor-alpha-processing enzyme from the ADAM family of zinc metalloproteases. J Biol Chem 272:24588-93 (1997) PMID:9305925
- Vincent B et al. The disintegrins ADAM10 and TACE contribute to the constitutive and phorbol ester-regulated normal cleavage of the cellular prion protein. J Biol Chem 276:37743-6 (2001) doi:10.1074/jbc.M105677200
